Reaction: Ceramide (homo sapiens) (MNXM1103817) + FADH2 (MNXM1105762) = Dihydroceramide (homo sapiens) (MNXM1108385) + FAD (MNXM1364149)
Not balanced or not checked.
Compounds:
- Ceramide (homo sapiens) (MNXM1103817; biggM:crm_hs), C19H36NO3*, charge 0, SMILES [*]C(=O)N[C@@H](CO)[C@H](O)/C=C/CCCCCCCCCCCCC
- FADH2 (MNXM1105762; chebi:58307), C27H33N9O15P2, charge -2, SMILES CC1=CC2=C(C=C1C)N(C[C@H](O)[C@H](O)[C@H](O)COP(=O)([O-])OP(=O)([O-])OC[C@H]1O[C@@H](N3C=NC4=C3N=CN=C4N)[C@H](O)[C@@H]1O)C1=C(N2)C(=O)NC(=O)N1
- Dihydroceramide (homo sapiens) (MNXM1108385; biggM:dhcrm_hs), C19H38NO3*, charge 0, SMILES [*]C(=O)N[C@@H](CO)[C@H](O)CCCCCCCCCCCCCCC
- FAD (MNXM1364149; chebi:57692), C27H33N9O15P2, charge 0, SMILES CC1=CC2=C(C=C1C)N(C[C@H](O)[C@H](O)[C@H](O)COP(=O)(O)OP(=O)(O)OC[C@H]1O[C@@H](N3C=NC4=C3N=CN=C4N)[C@H](O)[C@@H]1O)C1=NC(=O)NC(=O)C1=N2

The same reaction in each source database:
- BiGG: Flavin adenine dinucleotide reduced + Ceramide (homo sapiens) = Flavin adenine dinucleotide oxidized + Dihydroceramide (homo sapiens)

Names: Dihydroceramide desaturase

Source identifiers: BiGG DHCRD2
MetaNetX MNXR97387
